microRNA: hsa-miR-4529-5p
Species: Homo sapiens
Database: miRTarBase
Content: experimentally tested microRNA to target interactions; genes are those of the organism named

Weak evidence from HITS-CLIP, PMID 19536157 (2):
ACIN1 NQO2

Weak evidence from HITS-CLIP, PMID 23313552 (3):
- NUP98 (nucleoporin 98 and 96 precursor)
- PCSK6 (proprotein convertase subtilisin/kexin type 6)
- DCAF7 (DDB1 and CUL4 associated factor 7)

Weak evidence from HITS-CLIP, PMID 23824327 (6):
- CARNS1 (carnosine synthase 1)
- CLEC17A (C-type lectin domain containing 17A)
- DENR (density regulated re-initiation and release factor)
- NKX2-3 (NK2 homeobox 3)
- RPS6 (ribosomal protein S6)
- SPTA1 (spectrin alpha, erythrocytic 1)

Weak evidence from HITS-CLIP, PMID 24906430 (1):
- PARP15 (poly(ADP-ribose) polymerase family member 15)

Weak evidence from HITS-CLIP, PMID 28735896 (1):
- DLK1 (delta like non-canonical Notch ligand 1)

Weak evidence from PAR-CLIP, PMID 20371350 (8):
CADM2, FIGNL1, HNRNPA0, LMNB1, RHOA, TUBB2A, U2AF2, VAV3

Weak evidence from PAR-CLIP, PMID 21572407 (10):
- BUB1 (BUB1 mitotic checkpoint serine/threonine kinase)
- CNOT6L (CCR4-NOT transcription complex subunit 6 like)
- CSNK1A1 (casein kinase 1 alpha 1)
- DR1 (down-regulator of transcription 1)
- EGLN1 (egl-9 family hypoxia inducible factor 1)
- MARCHF9 (membrane associated ring-CH-type finger 9)
- OPHN1 (oligophrenin 1)
- RAB32 (RAB32, member RAS oncogene family)
- RRN3 (RNA polymerase I transcription factor RRN3)
- SHISA9 (shisa family member 9)

Weak evidence from PAR-CLIP, PMID 22012620 (7):
PLK2, TNFRSF10D, TMEM64, SULT1B1, ITFG2, FRK, PHF5A

Weak evidence from PAR-CLIP, PMID 22291592 (3):
PRDM15, FBXO41, CLCN6

Weak evidence from PAR-CLIP, PMID 23446348 (9):
IL6R, RAP2C, RYK, CD36, RAB42, SREK1IP1, PER1, SFTPB, AGTPBP1

Weak evidence from PAR-CLIP, PMID 23592263 (5):
- SACK1G (scaffolding CK1 anchoring protein G)
- LAMC1 (laminin subunit gamma 1)
- NXN (nucleoredoxin)
- RMI1 (RecQ mediated genome instability 1)
- BCL9L (BCL9 like)

Weak evidence from PAR-CLIP, PMID 24398324 (3):
- ABI2 (abl interactor 2)
- LYRM2 (LYR motif containing 2)
- RPS21 (ribosomal protein S21)

Weak evidence from PAR-CLIP, PMID 26701625 (1):
- TOR2A (torsin family 2 member A)

Weak evidence from PAR-CLIP, PMID 27292025 (2):
VCAM1, HMGN2
